A KEGG ortholog group

[Diseases]
- Lissencephaly (H00268)

[Functional classification]
- KEGG Orthology (KO) > Brite Hierarchies > Protein families: genetic information processing > Chromosome and associated proteins
- KEGG Orthology (KO) > Brite Hierarchies > Protein families: signaling and cellular processes > Cytoskeleton proteins
- Chromosome and associated proteins > Eukaryotic type > Centrosome formation proteins > Microtubules and associated factors > Microtubule-associated proteins
- Cytoskeleton proteins > Eukaryotic cytoskeleton proteins > Microtubules > Tubulin-binding proteins > Microtubule-associated proteins (MAPs)

The ortholog described above: neuronal migration protein doublecortin
KEGG ortholog K16579
Symbol: DCX

[Genes in model organisms]
- Homo sapiens (human): DCX
- Mus musculus (house mouse): Dcx
- Rattus norvegicus (rat): Dcx

[References]
- Francis F et al. Doublecortin is a developmentally regulated, microtubule-associated protein expressed in migrating and differentiating neurons. Neuron 23:247-56 (1999) doi:10.1016/S0896-6273(00)80777-1
- Slepak TI et al. Dyrk kinases regulate phosphorylation of doublecortin, cytoskeletal organization, and neuronal morphology. Cytoskeleton (Hoboken) 69:514-27 (2012) doi:10.1002/cm.21021
